Pathway: protoporphyrin-IX biosynthesis
Organism: Citrifermentans bemidjiense (strain ATCC BAA-1014 / DSM 16622 / JCM 12645 / Bem) (Geobacter bemidjiensis)

Class: Porphyrin-containing compound metabolism

Sub-pathway: 5-aminolevulinate from L-glutamyl-tRNA(Glu)
Step 1 of 2: Glutamyl-tRNA reductase, gene hemA (Gbem_0407), UniProt B5EBG7, EC 1.2.1.70
  (S)-4-amino-5-oxopentanoate + tRNA(Glu) + NADP(+) = L-glutamyl-tRNA(Glu) + NADPH + H(+) [RHEA:12344]
  Function: Catalyzes the NADPH-dependent reduction of glutamyl-tRNA(Glu) to glutamate 1-semialdehyde (GSA).
  Evidence for the pathway: by sequence model
Step 2 of 2: Glutamate-1-semialdehyde 2,1-aminomutase, gene hemL (Gbem_3927), UniProt B5EFG4, EC 5.4.3.8
  (S)-4-amino-5-oxopentanoate = 5-aminolevulinate [RHEA:14265]
  Cofactors: pyridoxal 5'-phosphate
  Location: Cytoplasm
  Evidence for the pathway: by sequence model

Sub-pathway: coproporphyrinogen-III from 5-aminolevulinate
Step 2 of 4: Porphobilinogen deaminase, gene hemC (Gbem_0408), UniProt B5EBG8, EC 2.5.1.61
  4 porphobilinogen + H2O = hydroxymethylbilane + 4 NH4(+) [RHEA:13185]
  Cofactors: dipyrromethane
  Function: Tetrapolymerization of the monopyrrole PBG into the hydroxymethylbilane pre-uroporphyrinogen in several discrete steps.
  Evidence for the pathway: by sequence model
Step 4 of 4: Uroporphyrinogen decarboxylase, gene hemE (Gbem_0016), UniProt B5E7R1, EC 4.1.1.37
  uroporphyrinogen III + 4 H(+) = coproporphyrinogen III + 4 CO2 [RHEA:19865]
  Location: Cytoplasm
  Function: Catalyzes the decarboxylation of four acetate groups of uroporphyrinogen-III to yield coproporphyrinogen-III.
  Evidence for the pathway: by sequence model
